Organism: Homo sapiens
EC: 5.3.99.4, 4.2.1.152
Location: Endoplasmic reticulum membrane; Single-pass membrane protein
General function: Involved in monooxygenase activity
Specific function: Catalyzes the isomerization of prostaglandin H2 to prostacyclin (= prostaglandin I2).
Domains: p450 (PF00067)

Reactions
(5Z,13E)-(15S)-9-alpha,11-alpha-epidioxy-15-hydroxyprosta-5,13-dienoate = (5Z,13E)-(15S)-6,9-alpha-epoxy-11-alpha,15-dihydroxyprosta-5,13-dienoate (experimental data)
Prostaglandin H2 = Prostaglandin I2 (experimental data; R02267)

Associated metabolites
Prostaglandin H2; Prostaglandin I2; Heme; Phenylbutazone (PMID 17139284, 17016423, 3917545, 6434940, 3517382)

Pathways
Acetaminophen  Action Pathway (SMP00710); Acetylsalicylic Acid Action Pathway (SMP00083); Antipyrine Action Pathway (SMP00692); Antrafenine Action Pathway (SMP00693); Arachidonic acid metabolism (map00590); Arachidonic Acid Metabolism (SMP00075); Bromfenac Action Pathway (SMP00102); Carprofen Action Pathway (SMP00694); Celecoxib Action Pathway (SMP00096); Diclofenac Action Pathway (SMP00093); Diflunisal Action Pathway (SMP00289); Etodolac Action Pathway (SMP00084); Etoricoxib Action Pathway (SMP00695); Fenoprofen Action Pathway (SMP00696); Flurbiprofen Action Pathway (SMP00697); Ibuprofen Action Pathway (SMP00086); Indomethacin Action Pathway (SMP00104); Ketoprofen Action Pathway (SMP00085); Ketorolac Action Pathway (SMP00098); Leukotriene C4 Synthesis Deficiency (SMP00353); Lornoxicam Action Pathway (SMP00700); Lumiracoxib Action Pathway (SMP00699); Magnesium salicylate Action Pathway (SMP00698); Mefenamic Acid Action Pathway (SMP00109); Meloxicam Action Pathway (SMP00106); Nabumetone Action Pathway (SMP00114); Naproxen Action Pathway (SMP00120); Nepafenac Action Pathway (SMP00702); Oxaprozin Action Pathway (SMP00113); Phenylbutazone Action Pathway (SMP00701); Piroxicam Action Pathway (SMP00077); Rofecoxib Action Pathway (SMP00087); Salicylate-sodium Action Pathway (SMP00708); Salicylic Acid Action Pathway (SMP00709); Salsalate Action Pathway (SMP00707); Sulindac Action Pathway (SMP00094); Suprofen Action Pathway (SMP00101); Tenoxicam Action Pathway (SMP00706); Tiaprofenic Acid Action Pathway (SMP00705); Tolmetin Action Pathway (SMP00704); Trisalicylate-choline Action Pathway (SMP00703); Valdecoxib Action Pathway (SMP00116)

Gene Ontology
Biological process: negative regulation of inflammatory response; xenobiotic metabolic process; positive regulation of apoptotic process; negative regulation of nitric oxide biosynthetic process; negative regulation of NF-kappaB transcription factor activity; cellular response to interleukin-1; positive regulation of angiogenesis; cellular response to hypoxia; prostaglandin biosynthetic process; cellular response to interleukin-6; positive regulation of peroxisome proliferator activated receptor signaling pathway
Cellular component: integral to membrane; endoplasmic reticulum membrane; nucleus; extracellular space; caveola
Function: ion binding; cation binding; metal ion binding; binding; catalytic activity; transition metal ion binding; oxidoreductase activity; electron carrier activity; iron ion binding; monooxygenase activity; heme binding
Molecular function: electron carrier activity; iron ion binding; monooxygenase activity; heme binding; oxidoreductase activity, acting on paired donors, with incorporation or reduction of molecular oxygen; prostaglandin-I synthase activity

References
PMID 15489334, PMID 11780052, PMID 8185632, PMID 11281454

Protein: Prostacyclin synthase (gene PTGIS, UniProt Q16647, HMDBP01129, locus 20q13.13); also called Prostaglandin I2 synthase